Pathway figure: Scheme of CDK5 signaling pathway involved in Tau phosphorylation
Paper: Cyclin-dependent kinase 5, a node protein in diminished tauopathy: a systems biology approach. John F. Castro-Alvarez, et al. Front Aging Neurosci. 2014;6:232. PMC4150361, Figure 1

Caption: Scheme of CDK5 signaling pathway involved in Tau phosphorylation. This draw shows the CDK5 signaling pathway describing direct and indirect Tau phosphorylation by CDK5.
